MNXR191529: reaction in the MetaNetX namespace

Reaction: 4-propyl-L-proline (MNXM1104981) + an oxidized factor 420 (MNXM737667) = (2S)-4-propyl-2,3-dihydro-1H-pyrrole-2-carboxylate (MNXM1132241) + a reduced factor 420 (MNXM5291)
Not balanced or not checked.
Compounds:
- 4-propyl-L-proline (MNXM1104981; metacycM:CPD-13894), C8H15NO2, charge 0, SMILES CCC[C@H]1C[NH2+][C@H](C(=O)[O-])C1
- an oxidized factor 420 (MNXM737667; metacycM:Oxidized-Factor-F420), C19H20N3O11P*, charge -1, SMILES [*]C(=O)[C@H](C)OP(=O)([O-])OC[C@@H](O)[C@@H](O)[C@@H](O)CN1C2=CC(O)=CC=C2C=C2C(=O)NC(=O)N=C21
- (2S)-4-propyl-2,3-dihydro-1H-pyrrole-2-carboxylate (MNXM1132241; metacycM:CPD-22826), C8H12NO2, charge -1, SMILES CCCC1=CN[C@H](C(=O)[O-])C1
- a reduced factor 420 (MNXM5291; metacycM:Reduced-Factor-F420), C19H22N3O11P*, charge -1, SMILES [*]C(=O)[C@H](C)OP(=O)([O-])OC[C@@H](O)[C@@H](O)[C@@H](O)CN1C2=CC(O)=CC=C2CC2=C1NC(=O)NC2=O

The same reaction in each source database:
- MetaCyc RXN-12860: (2S)-4-propyl-2,3-dihydro-1H-pyrrole-2-carboxylate + a reduced factor 420 + H+ => 4-propyl-L-proline + an oxidized factor 420
